A pathway curated in 4 organisms.

Members:
- Cytochrome P450 11B2, mitochondrial (EC 1.14.15.5, 1.14.15.4), 4 proteins: a steroid + 2 reduced [adrenodoxin] + O2 + 2 H(+) = an 11beta-hydroxysteroid + 2 oxidized [adrenodoxin] + H2O; 21-hydroxyprogesterone + 2 reduced [adrenodoxin] + O2 + 2 H(+) = corticosterone + 2 oxidized [adrenodoxin] + H2O; corticosterone + 2 reduced [adrenodoxin] + O2 + 2 H(+) = 18-hydroxycorticosterone + 2 oxidized [adrenodoxin] + H2O; 18-hydroxycorticosterone + 2 reduced [adrenodoxin] + O2 + 2 H(+) = aldosterone + 2 oxidized [adrenodoxin] + 2 H2O; 11-deoxycortisol + 2 reduced [adrenodoxin] + O2 + 2 H(+) = cortisol + 2 oxidized [adrenodoxin] + H2O; 21-hydroxyprogesterone + 2 reduced [adrenodoxin] + O2 + 2 H(+) = 18-hydroxy-11-deoxycorticosterone + 2 oxidized [adrenodoxin] + H2O; cortisol + 2 reduced [adrenodoxin] + O2 + 2 H(+) = 18-hydroxycortisol + 2 oxidized [adrenodoxin] + H2O; 18-hydroxycortisol + 2 reduced [adrenodoxin] + O2 + 2 H(+) = 18-oxocortisol + 2 oxidized [adrenodoxin] + 2 H2O; testosterone + 2 reduced [adrenodoxin] + O2 + 2 H(+) = 11beta,17beta-dihydroxyandrost-4-ene-3-one + 2 oxidized [adrenodoxin] + H2O; progesterone + 2 reduced [adrenodoxin] + O2 + 2 H(+) = 11beta-hydroxyprogesterone + 2 oxidized [adrenodoxin] + H2O

Pathway: Steroid biosynthesis.
